Caption: Expected metabolic pathway of maoto components. The expected metabolic pathway of maoto components was constructed based on the results of the differential analysis. Deionized mass (nominal) and retention time are represented in parentheses. Maoto-derived metabolites are surrounded by frames. Background colors represent the herbal origin. The compounds are divided into metabolites detected both in the maoto and plasma and those detected in the plasma only
Paper: Differential annotation of converted metabolites (DAC-Met): Exploration of Maoto (Ma-huang-tang)-derived metabolites in plasma using high-resolution mass spectrometry. Katsuya Ohbuchi, et al. Metabolomics. 2020;16(5):63. PMC7183508, Fig. 5
Pathway figure: Expected metabolic pathway of maoto components
